# Benzenamine sulfate
KEGG compound C06011

[Properties]
  Formula: C6H6NO3S
  Exact mass: 172.0068
  Mol weight: 172.18

[Reactions]
  3'-Phosphoadenylyl sulfate + Aniline <=> Adenosine 3',5'-bisphosphate + Benzenamine sulfate (R01861, EC 2.8.2.3)

[Cross-references]
  PubChem: 8283
  ChEBI: 3024 61691
  NIKKAJI: J2.760.889B
